indene
Pimephales promelas, Comparative Toxicogenomics Database, MeSH C093581

Indene results in increased expression of mRNA:
- GCLC (PMID 27750016)

Effects on cell and tissue processes:
- indene affects glutathione metabolic process, in Tissues (PMID 27750016)
- [indene affects glutathione metabolic process] which results in decreased abundance of Glutathione, in Tissues (PMID 27750016)
